Fluorodeoxyuridylate
organism not stated, Comparative Toxicogenomics Database, MeSH D005468

Interactions in context:
- [Fluorodeoxyuridylate co-treated with 5,10-methylenetetrahydrofolic acid] binds to TYMS protein (PMID 15897250)

Effects on cell and tissue processes:
- [[Fluorodeoxyuridylate co-treated with 5,10-methylenetetrahydrofolic acid] binds to TYMS protein] which results in decreased positive regulation of cell population proliferation (PMID 15897250)
